Sphingosine kinase 2 (SPHK2, UniProt E1BJM1)

Organism: not recorded

Reactions catalysed:
Adenosine triphosphate + Sphinganine => Adenosine diphosphate + Sphinganine 1-phosphate
Sphingosine + Adenosine triphosphate => Sphingosine 1-phosphate + Adenosine diphosphate